Threonine
Sus scrofa, Comparative Toxicogenomics Database, MeSH D013912

Effects on cell and tissue processes:
- [bisphenol A affects amino acid metabolic process] which results in decreased abundance of Threonine, in Endometrium, Cells, Cultured, Organoids (PMID 38848930)
- [bisphenol A affects amino acid metabolic process] which results in decreased secretion of Threonine, in Endometrium, Cells, Cultured, Organoids, Extracellular Fluid (PMID 38848930)
- [deoxynivalenol affects amino acid metabolic process] which affects the abundance of Threonine, in Jejunum, Enterocytes, Cell Line (PMID 37257635)
- [bisphenol A affects cellular amino acid homeostasis] which results in decreased export of Threonine, in Trophoblasts, Cell Line (PMID 32710935)
